One subsystem of Human-GEM, a genome-scale metabolic model of Homo sapiens: 4012 reactions and 533 genes (part 8 of 22).

reaction | equation | compartment | EC | gene rule | PMID
transport of glutamine (extracellular to cytosol) and proline (cytosol to extracellular) | glutamine [extracellular] + Na+ [extracellular] + proline [cytosol] => glutamine [cytosol] + Na+ [cytosol] + proline [extracellular] | several | - | - | 14770309, 14770310
transport of glutamine (cytosol to extracellular) and threonine (extracellular to cytosol) | glutamine [cytosol] + Na+ [extracellular] + threonine [extracellular] => glutamine [extracellular] + Na+ [cytosol] + threonine [cytosol] | several | - | SLC1A5 | 14770309, 14770310
transport of glutamine (extracellular to cytosol) and valine (cytosol to extracellular) | glutamine [extracellular] + Na+ [extracellular] + valine [cytosol] => glutamine [cytosol] + Na+ [cytosol] + valine [extracellular] | several | - | - | 14770309, 14770310
transport of glutamine (cytosol to extracellular) and isoleucine (extracellular to cytosol) | glutamine [cytosol] + isoleucine [extracellular] + Na+ [extracellular] => glutamine [extracellular] + isoleucine [cytosol] + Na+ [cytosol] | several | - | - | 14770309, 14770310
transport of glutamine (extracellular to cytosol) and threonine (cytosol to extracellular) | glutamine [extracellular] + Na+ [extracellular] + threonine [cytosol] => glutamine [cytosol] + Na+ [cytosol] + threonine [extracellular] | several | - | SLC1A5 | 14770309, 14770310
transport of glutamine (cytosol to extracellular) and lysine (extracellular to cytosol) | glutamine [cytosol] + lysine [extracellular] => glutamine [extracellular] + lysine [cytosol] | several | - | SLC7A9 and SLC3A1 | 14770309, 14770310
transport of glutamine (extracellular to cytosol) and homoserine (cytosol to extracellular) | glutamine [extracellular] + homoserine [cytosol] + Na+ [extracellular] => glutamine [cytosol] + homoserine [extracellular] + Na+ [cytosol] | several | - | - | 14770309, 14770310
transport of glutamine (cytosol to extracellular) and ornithine (extracellular to cytosol) | glutamine [cytosol] + ornithine [extracellular] => glutamine [extracellular] + ornithine [cytosol] | several | - | SLC7A9 and SLC3A1 | 14770309, 14770310
transport of glutamine (extracellular to cytosol) and isoleucine (cytosol to extracellular) | glutamine [extracellular] + isoleucine [cytosol] + Na+ [extracellular] => glutamine [cytosol] + isoleucine [extracellular] + Na+ [cytosol] | several | - | - | 14770309, 14770310
transport of glutamine (cytosol to extracellular) and histidine (extracellular to cytosol) | glutamine [cytosol] + histidine [extracellular] => glutamine [extracellular] + histidine [cytosol] | several | - | SLC7A9 and SLC3A1 | 14770309, 14770310
transport of glutamine (extracellular to cytosol) and lysine (cytosol to extracellular) | glutamine [extracellular] + lysine [cytosol] + Na+ [extracellular] => glutamine [cytosol] + lysine [extracellular] + Na+ [cytosol] | several | - | (SLC7A6 and SLC3A2) or (SLC7A7 and SLC3A2) | 14770309, 14770310
transport of glutamine (extracellular to cytosol) | glutamine [extracellular] + H+ [cytosol] + Na+ [extracellular] <=> glutamine [cytosol] + H+ [extracellular] + Na+ [cytosol] | several | - | SLC38A5 or SLC38A3 | 12845534
transport of D-serine (cytosol to extracellular) and glutamine (extracellular to cytosol) | D-serine [cytosol] + glutamine [extracellular] <=> D-serine [extracellular] + glutamine [cytosol] | several | - | SLC7A10 and SLC3A2 | -
transport of D-serine (cytosol to extracellular) and glycine (extracellular to cytosol) | D-serine [cytosol] + glycine [extracellular] <=> D-serine [extracellular] + glycine [cytosol] | several | - | SLC7A10 and SLC3A2 | -
transport of D-serine (extracellular to cytosol) | D-serine [extracellular] => D-serine [cytosol] | several | - | SLC7A10 and SLC3A2 | -
transport of glycine (cytosol to mitochondria) | glycine [cytosol] <=> glycine [mitochondria] | several | - | SLC25A38 | 27476175
transport of glycine (cytosol to peroxisome) | glycine [cytosol] <=> glycine [peroxisome] | several | - | PXMP2 | 19352492
Transport of Glycine via Proton Symport, Reversible, Lysosomal | glycine [lysosome] + H+ [lysosome] <=> glycine [cytosol] + H+ [cytosol] | several | - | SLC36A1 | 11390972, 11959859
transport of glycine (cytosol to extracellular) | ATP [cytosol] + 3 glycine [cytosol] + H2O [cytosol] => ADP [cytosol] + 3 glycine [extracellular] + H+ [cytosol] + Pi [cytosol] | several | - | SLC32A1 | -
transport of glycine (extracellular to cytosol) | glycine [extracellular] + H+ [extracellular] => glycine [cytosol] + H+ [cytosol] | several | - | SLC36A1 or SLC36A3 or SLC36A2 | 12748860
transport of glycine (extracellular to cytosol) | glycine [extracellular] + H+ [cytosol] + Na+ [extracellular] => glycine [cytosol] + H+ [extracellular] + Na+ [cytosol] | several | - | SLC38A5 | -
transport of chloride and glycine (extracellular to cytosol) | chloride [extracellular] + glycine [extracellular] + Na+ [extracellular] => chloride [cytosol] + glycine [cytosol] + Na+ [cytosol] | several | - | SLC6A5 or SLC6A9 | -
transport of glutamine (cytosol to mitochondria) | glutamine [cytosol] + H+ [inner mitochondria] => glutamine [mitochondria] + H+ [mitochondria] | several | - | - | 11004451, 2015813
transport of glutamine (mitochondria to cytosol) | glutamine [mitochondria] + H+ [inner mitochondria] => glutamine [cytosol] + H+ [mitochondria] | several | - | - | -
L-Glutamine Transport via Electroneutral Transporter | glutamine [cytosol] => glutamine [mitochondria] | several | - | - | -
transport of lysine (extracellular to cytosol) and serine (cytosol to extracellular) | lysine [extracellular] + serine [cytosol] => lysine [cytosol] + serine [extracellular] | several | - | SLC7A9 and SLC3A1 | 14770309, 14770310
transport of lysine (cytosol to extracellular) and serine (extracellular to cytosol) | lysine [cytosol] + Na+ [extracellular] + serine [extracellular] => lysine [extracellular] + Na+ [cytosol] + serine [cytosol] | several | - | (SLC7A6 and SLC3A2) or (SLC7A7 and SLC3A2) | 14770309, 14770310
transport of lysine (extracellular to cytosol) and methionine (cytosol to extracellular) | lysine [extracellular] + methionine [cytosol] => lysine [cytosol] + methionine [extracellular] | several | - | SLC7A9 and SLC3A1 | 14770309, 14770310
transport of lysine (cytosol to extracellular) and methionine (extracellular to cytosol) | lysine [cytosol] + methionine [extracellular] + Na+ [extracellular] => lysine [extracellular] + methionine [cytosol] + Na+ [cytosol] | several | - | (SLC7A6 and SLC3A2) or (SLC7A7 and SLC3A2) | 14770309, 14770310
transport of lysine (extracellular to cytosol) and tryptophan (cytosol to extracellular) | lysine [extracellular] + tryptophan [cytosol] => lysine [cytosol] + tryptophan [extracellular] | several | - | SLC7A9 and SLC3A1 | 14770309, 14770310
transport of lysine (cytosol to extracellular) and tryptophan (extracellular to cytosol) | lysine [cytosol] + Na+ [extracellular] + tryptophan [extracellular] => lysine [extracellular] + Na+ [cytosol] + tryptophan [cytosol] | several | - | (SLC7A6 and SLC3A2) or (SLC7A7 and SLC3A2) | 14770309, 14770310
transport of lysine (extracellular to cytosol) and phenylalanine (cytosol to extracellular) | lysine [extracellular] + phenylalanine [cytosol] => lysine [cytosol] + phenylalanine [extracellular] | several | - | SLC7A9 and SLC3A1 | 14770309, 14770310
transport of lysine (cytosol to extracellular) and phenylalanine (extracellular to cytosol) | lysine [cytosol] + Na+ [extracellular] + phenylalanine [extracellular] => lysine [extracellular] + Na+ [cytosol] + phenylalanine [cytosol] | several | - | (SLC7A6 and SLC3A2) or (SLC7A7 and SLC3A2) | 14770309, 14770310
transport of lysine (extracellular to cytosol) and tyrosine (cytosol to extracellular) | lysine [extracellular] + tyrosine [cytosol] => lysine [cytosol] + tyrosine [extracellular] | several | - | SLC7A9 and SLC3A1 | 14770309, 14770310
transport of lysine (cytosol to extracellular) and tyrosine (extracellular to cytosol) | lysine [cytosol] + Na+ [extracellular] + tyrosine [extracellular] => lysine [extracellular] + Na+ [cytosol] + tyrosine [cytosol] | several | - | (SLC7A6 and SLC3A2) or (SLC7A7 and SLC3A2) | 14770309, 14770310
transport of leucine (cytosol to extracellular) and lysine (extracellular to cytosol) | leucine [cytosol] + lysine [extracellular] => leucine [extracellular] + lysine [cytosol] | several | - | SLC7A9 and SLC3A1 | 14770309, 14770310
transport of leucine (cytosol to extracellular) and serine (extracellular to cytosol) | leucine [cytosol] + serine [extracellular] <=> leucine [extracellular] + serine [cytosol] | several | - | SLC7A5 and SLC3A2 | 14770309, 14770310
transport of leucine (cytosol to extracellular) and methionine (extracellular to cytosol) | leucine [cytosol] + methionine [extracellular] <=> leucine [extracellular] + methionine [cytosol] | several | - | SLC7A5 and SLC3A2 | 14770309, 14770310
transport of leucine (cytosol to extracellular) and tryptophan (extracellular to cytosol) | leucine [cytosol] + tryptophan [extracellular] <=> leucine [extracellular] + tryptophan [cytosol] | several | - | SLC7A5 and SLC3A2 | 14770309, 14770310
transport of leucine (cytosol to extracellular) and phenylalanine (extracellular to cytosol) | leucine [cytosol] + phenylalanine [extracellular] <=> leucine [extracellular] + phenylalanine [cytosol] | several | - | SLC7A5 and SLC3A2 | 14770309, 14770310
transport of leucine (cytosol to extracellular) and tyrosine (extracellular to cytosol) | leucine [cytosol] + tyrosine [extracellular] <=> leucine [extracellular] + tyrosine [cytosol] | several | - | SLC7A5 and SLC3A2 | 14770309, 14770310
transport of leucine (cytosol to extracellular) and proline (extracellular to cytosol) | leucine [cytosol] + proline [extracellular] <=> leucine [extracellular] + proline [cytosol] | several | - | SLC7A5 and SLC3A2 | 14770309, 14770310
transport of leucine (cytosol to extracellular) and valine (extracellular to cytosol) | leucine [cytosol] + valine [extracellular] <=> leucine [extracellular] + valine [cytosol] | several | - | SLC7A5 and SLC3A2 | 14770309, 14770310
transport of leucine (cytosol to extracellular) and threonine (extracellular to cytosol) | leucine [cytosol] + threonine [extracellular] <=> leucine [extracellular] + threonine [cytosol] | several | - | SLC7A5 and SLC3A2 | 14770309, 14770310
transport of homoserine (cytosol to extracellular) and leucine (extracellular to cytosol) | homoserine [cytosol] + leucine [extracellular] <=> homoserine [extracellular] + leucine [cytosol] | several | - | SLC7A5 and SLC3A2 | 14770309, 14770310
transport of homoserine (cytosol to extracellular) | homoserine [cytosol] <=> homoserine [extracellular] | several | - | SLC43A1 | 12930836, 16288981, 911815, 10049700, 10574970, 11389679, 11557028, 11564694, 12824232, 14574404
transport of homoserine (cytosol to extracellular) and serine (extracellular to cytosol) | homoserine [cytosol] + serine [extracellular] <=> homoserine [extracellular] + serine [cytosol] | several | - | SLC7A5 and SLC3A2 | 14770309, 14770310
transport of homoserine (cytosol to extracellular) and methionine (extracellular to cytosol) | homoserine [cytosol] + methionine [extracellular] <=> homoserine [extracellular] + methionine [cytosol] | several | - | SLC7A5 and SLC3A2 | 14770309, 14770310
transport of homoserine (cytosol to extracellular) and tryptophan (extracellular to cytosol) | homoserine [cytosol] + tryptophan [extracellular] <=> homoserine [extracellular] + tryptophan [cytosol] | several | - | SLC7A5 and SLC3A2 | 14770309, 14770310
transport of homoserine (cytosol to extracellular) and phenylalanine (extracellular to cytosol) | homoserine [cytosol] + phenylalanine [extracellular] <=> homoserine [extracellular] + phenylalanine [cytosol] | several | - | SLC7A5 and SLC3A2 | 14770309, 14770310
transport of homoserine (cytosol to extracellular) and tyrosine (extracellular to cytosol) | homoserine [cytosol] + tyrosine [extracellular] <=> homoserine [extracellular] + tyrosine [cytosol] | several | - | SLC7A5 and SLC3A2 | 14770309, 14770310
transport of homoserine (cytosol to extracellular) and proline (extracellular to cytosol) | homoserine [cytosol] + proline [extracellular] <=> homoserine [extracellular] + proline [cytosol] | several | - | - | 14770309, 14770310
transport of homoserine (cytosol to extracellular) and valine (extracellular to cytosol) | homoserine [cytosol] + valine [extracellular] <=> homoserine [extracellular] + valine [cytosol] | several | - | SLC7A5 and SLC3A2 | 14770309, 14770310
transport of homoserine (cytosol to extracellular) and threonine (extracellular to cytosol) | homoserine [cytosol] + threonine [extracellular] <=> homoserine [extracellular] + threonine [cytosol] | several | - | - | 14770309, 14770310
transport of homoserine (cytosol to extracellular) and isoleucine (extracellular to cytosol) | homoserine [cytosol] + isoleucine [extracellular] <=> homoserine [extracellular] + isoleucine [cytosol] | several | - | SLC7A5 and SLC3A2 | 14770309, 14770310
transport of homoserine (extracellular to cytosol) and serine (cytosol to extracellular) | homoserine [extracellular] + Na+ [extracellular] + serine [cytosol] => homoserine [cytosol] + Na+ [cytosol] + serine [extracellular] | several | - | - | 14770309, 14770310
transport of homoserine (cytosol to extracellular) and serine (extracellular to cytosol) | homoserine [cytosol] + Na+ [extracellular] + serine [extracellular] => homoserine [extracellular] + Na+ [cytosol] + serine [cytosol] | several | - | - | 14770309, 14770310
transport of homoserine (extracellular to cytosol) and proline (cytosol to extracellular) | homoserine [extracellular] + Na+ [extracellular] + proline [cytosol] => homoserine [cytosol] + Na+ [cytosol] + proline [extracellular] | several | - | - | 14770309, 14770310
transport of homoserine (cytosol to extracellular) and methionine (extracellular to cytosol) | homoserine [cytosol] + methionine [extracellular] + Na+ [extracellular] => homoserine [extracellular] + methionine [cytosol] + Na+ [cytosol] | several | - | - | 14770309, 14770310
transport of homoserine (extracellular to cytosol) and threonine (cytosol to extracellular) | homoserine [extracellular] + Na+ [extracellular] + threonine [cytosol] => homoserine [cytosol] + Na+ [cytosol] + threonine [extracellular] | several | - | - | 14770309, 14770310
transport of homoserine (cytosol to extracellular) and tryptophan (extracellular to cytosol) | homoserine [cytosol] + Na+ [extracellular] + tryptophan [extracellular] => homoserine [extracellular] + Na+ [cytosol] + tryptophan [cytosol] | several | - | - | 14770309, 14770310
transport of homoserine (extracellular to cytosol) and lysine (cytosol to extracellular) | homoserine [extracellular] + lysine [cytosol] + Na+ [extracellular] => homoserine [cytosol] + lysine [extracellular] + Na+ [cytosol] | several | - | (SLC7A6 and SLC3A2) or (SLC7A7 and SLC3A2) | 14770309, 14770310
transport of homoserine (cytosol to extracellular) and phenylalanine (extracellular to cytosol) | homoserine [cytosol] + Na+ [extracellular] + phenylalanine [extracellular] => homoserine [extracellular] + Na+ [cytosol] + phenylalanine [cytosol] | several | - | - | 14770309, 14770310
transport of homoserine (extracellular to cytosol) and ornithine (cytosol to extracellular) | homoserine [extracellular] + Na+ [extracellular] + ornithine [cytosol] => homoserine [cytosol] + Na+ [cytosol] + ornithine [extracellular] | several | - | (SLC7A6 and SLC3A2) or (SLC7A7 and SLC3A2) | 14770309, 14770310
transport of homoserine (cytosol to extracellular) and tyrosine (extracellular to cytosol) | homoserine [cytosol] + Na+ [extracellular] + tyrosine [extracellular] => homoserine [extracellular] + Na+ [cytosol] + tyrosine [cytosol] | several | - | - | 14770309, 14770310
transport of histidine (cytosol to extracellular) and homoserine (extracellular to cytosol) | histidine [cytosol] + homoserine [extracellular] + Na+ [extracellular] => histidine [extracellular] + homoserine [cytosol] + Na+ [cytosol] | several | - | - | 14770309, 14770310
transport of histidine (extracellular to cytosol) and serine (cytosol to extracellular) | histidine [extracellular] + serine [cytosol] => histidine [cytosol] + serine [extracellular] | several | - | SLC7A9 and SLC3A1 | 14770309, 14770310
transport of glutamine (extracellular to cytosol) and histidine (cytosol to extracellular) | glutamine [extracellular] + histidine [cytosol] + Na+ [extracellular] => glutamine [cytosol] + histidine [extracellular] + Na+ [cytosol] | several | - | - | 14770309, 14770310
transport of histidine (extracellular to cytosol) and methionine (cytosol to extracellular) | histidine [extracellular] + methionine [cytosol] => histidine [cytosol] + methionine [extracellular] | several | - | SLC7A9 and SLC3A1 | 14770309, 14770310
transport of histidine (cytosol to extracellular) and serine (extracellular to cytosol) | histidine [cytosol] + Na+ [extracellular] + serine [extracellular] => histidine [extracellular] + Na+ [cytosol] + serine [cytosol] | several | - | - | 14770309, 14770310
transport of histidine (extracellular to cytosol) and tryptophan (cytosol to extracellular) | histidine [extracellular] + tryptophan [cytosol] => histidine [cytosol] + tryptophan [extracellular] | several | - | SLC7A9 and SLC3A1 | 14770309, 14770310
transport of histidine (cytosol to extracellular) and methionine (extracellular to cytosol) | histidine [cytosol] + methionine [extracellular] + Na+ [extracellular] => histidine [extracellular] + methionine [cytosol] + Na+ [cytosol] | several | - | - | 14770309, 14770310
transport of histidine (extracellular to cytosol) and phenylalanine (cytosol to extracellular) | histidine [extracellular] + phenylalanine [cytosol] => histidine [cytosol] + phenylalanine [extracellular] | several | - | SLC7A9 and SLC3A1 | 14770309, 14770310
transport of histidine (cytosol to extracellular) and tryptophan (extracellular to cytosol) | histidine [cytosol] + Na+ [extracellular] + tryptophan [extracellular] => histidine [extracellular] + Na+ [cytosol] + tryptophan [cytosol] | several | - | - | 14770309, 14770310
transport of histidine (extracellular to cytosol) and tyrosine (cytosol to extracellular) | histidine [extracellular] + tyrosine [cytosol] => histidine [cytosol] + tyrosine [extracellular] | several | - | SLC7A9 and SLC3A1 | 14770309, 14770310
transport of histidine (cytosol to extracellular) and phenylalanine (extracellular to cytosol) | histidine [cytosol] + Na+ [extracellular] + phenylalanine [extracellular] => histidine [extracellular] + Na+ [cytosol] + phenylalanine [cytosol] | several | - | - | 14770309, 14770310
transport of histidine (extracellular to cytosol) and leucine (cytosol to extracellular) | histidine [extracellular] + leucine [cytosol] => histidine [cytosol] + leucine [extracellular] | several | - | SLC7A9 and SLC3A1 | 14770309, 14770310
transport of histidine (cytosol to extracellular) and tyrosine (extracellular to cytosol) | histidine [cytosol] + Na+ [extracellular] + tyrosine [extracellular] => histidine [extracellular] + Na+ [cytosol] + tyrosine [cytosol] | several | - | - | 14770309, 14770310
transport of histidine (extracellular to cytosol) and proline (cytosol to extracellular) | histidine [extracellular] + proline [cytosol] => histidine [cytosol] + proline [extracellular] | several | - | SLC7A9 and SLC3A1 | 14770309, 14770310
transport of cysteine (extracellular to cytosol) and histidine (cytosol to extracellular) | cysteine [extracellular] + histidine [cytosol] + Na+ [extracellular] => cysteine [cytosol] + histidine [extracellular] + Na+ [cytosol] | several | - | - | 14770309, 14770310
transport of asparagine (cytosol to extracellular) and histidine (extracellular to cytosol) | asparagine [cytosol] + histidine [extracellular] => asparagine [extracellular] + histidine [cytosol] | several | - | SLC7A9 and SLC3A1 | 14770309, 14770310
transport of histidine (cytosol to extracellular) and leucine (extracellular to cytosol) | histidine [cytosol] + leucine [extracellular] + Na+ [extracellular] => histidine [extracellular] + leucine [cytosol] + Na+ [cytosol] | several | - | - | 14770309, 14770310
transport of histidine (extracellular to cytosol) and valine (cytosol to extracellular) | histidine [extracellular] + valine [cytosol] => histidine [cytosol] + valine [extracellular] | several | - | SLC7A9 and SLC3A1 | 14770309, 14770310
transport of histidine (cytosol to extracellular) and proline (extracellular to cytosol) | histidine [cytosol] + Na+ [extracellular] + proline [extracellular] => histidine [extracellular] + Na+ [cytosol] + proline [cytosol] | several | - | - | 14770309, 14770310
transport of histidine (extracellular to cytosol) and threonine (cytosol to extracellular) | histidine [extracellular] + threonine [cytosol] => histidine [cytosol] + threonine [extracellular] | several | - | SLC7A9 and SLC3A1 | 14770309, 14770310
transport of histidine (cytosol to extracellular) and valine (extracellular to cytosol) | histidine [cytosol] + Na+ [extracellular] + valine [extracellular] => histidine [extracellular] + Na+ [cytosol] + valine [cytosol] | several | - | - | 14770309, 14770310
transport of histidine (extracellular to cytosol) and homoserine (cytosol to extracellular) | histidine [extracellular] + homoserine [cytosol] => histidine [cytosol] + homoserine [extracellular] | several | - | SLC7A9 and SLC3A1 | 14770309, 14770310
transport of histidine (cytosol to extracellular) and threonine (extracellular to cytosol) | histidine [cytosol] + Na+ [extracellular] + threonine [extracellular] => histidine [extracellular] + Na+ [cytosol] + threonine [cytosol] | several | - | - | 14770309, 14770310
transport of histidine (extracellular to cytosol) and isoleucine (cytosol to extracellular) | histidine [extracellular] + isoleucine [cytosol] => histidine [cytosol] + isoleucine [extracellular] | several | - | SLC7A9 and SLC3A1 | 14770309, 14770310
transport of histidine (cytosol to extracellular) and isoleucine (extracellular to cytosol) | histidine [cytosol] + isoleucine [extracellular] + Na+ [extracellular] => histidine [extracellular] + isoleucine [cytosol] + Na+ [cytosol] | several | - | - | 14770309, 14770310
transport of histidine (extracellular to cytosol) | H+ [cytosol] + histidine [extracellular] + Na+ [extracellular] => H+ [extracellular] + histidine [cytosol] + Na+ [cytosol] | several | - | SLC38A5 or SLC38A2 | 12845534
transport of histidine (cytosol to mitochondria) and lysine (mitochondria to cytosol) | H+ [cytosol] + histidine [cytosol] + lysine [mitochondria] => H+ [mitochondria] + histidine [mitochondria] + lysine [cytosol] | several | - | SLC25A2 | 14598172
transport of histidine (mitochondria to cytosol) and lysine (cytosol to mitochondria) | H+ [inner mitochondria] + histidine [mitochondria] + lysine [cytosol] => H+ [mitochondria] + histidine [cytosol] + lysine [mitochondria] | several | - | SLC25A2 | 14598172
transport of histidine (cytosol to mitochondria) and ornithine (mitochondria to cytosol) | H+ [cytosol] + histidine [cytosol] + ornithine [mitochondria] => H+ [mitochondria] + histidine [mitochondria] + ornithine [cytosol] | several | - | SLC25A15 or SLC25A2 | 14598172
transport of histidine (mitochondria to cytosol) and ornithine (cytosol to mitochondria) | H+ [inner mitochondria] + histidine [mitochondria] + ornithine [cytosol] => H+ [mitochondria] + histidine [cytosol] + ornithine [mitochondria] | several | - | SLC25A2 | 14598172
transport of histidine (cytosol to mitochondria) | H+ [inner mitochondria] + histidine [cytosol] => H+ [mitochondria] + histidine [mitochondria] | several | - | SLC25A2 | -
transport of histidine (mitochondria to cytosol) | H+ [inner mitochondria] + histidine [mitochondria] => H+ [mitochondria] + histidine [cytosol] | several | - | SLC25A2 | 14598172, 8132483
transport of ornithine (mitochondria to cytosol) | H+ [cytosol] + ornithine [mitochondria] => H+ [mitochondria] + ornithine [cytosol] | several | - | SLC25A15 or SLC25A2 | 14598172, 8132483
transport of glutamine (extracellular to cytosol) and ornithine (cytosol to extracellular) | glutamine [extracellular] + Na+ [extracellular] + ornithine [cytosol] => glutamine [cytosol] + Na+ [cytosol] + ornithine [extracellular] | several | - | (SLC7A6 and SLC3A2) or (SLC7A7 and SLC3A2) | 14770309, 14770310
transport of ornithine (extracellular to cytosol) and serine (cytosol to extracellular) | ornithine [extracellular] + serine [cytosol] => ornithine [cytosol] + serine [extracellular] | several | - | SLC7A9 and SLC3A1 | 14770309, 14770310
transport of ornithine (cytosol to extracellular) and serine (extracellular to cytosol) | Na+ [extracellular] + ornithine [cytosol] + serine [extracellular] => Na+ [cytosol] + ornithine [extracellular] + serine [cytosol] | several | - | (SLC7A6 and SLC3A2) or (SLC7A7 and SLC3A2) | 14770309, 14770310
transport of methionine (cytosol to extracellular) and ornithine (extracellular to cytosol) | methionine [cytosol] + ornithine [extracellular] => methionine [extracellular] + ornithine [cytosol] | several | - | SLC7A9 and SLC3A1 | 14770309, 14770310
transport of methionine (extracellular to cytosol) | methionine [extracellular] + Na+ [extracellular] => methionine [cytosol] + Na+ [cytosol] | several | - | SLC6A15 or SLC38A1 or SLC38A2 or SLC38A4 or SLC6A19 or SLC22A5 | 12845534
transport of methionine (cytosol to extracellular) | methionine [cytosol] => methionine [extracellular] | several | - | (SLC7A8 and SLC3A2) or (SLC7A5 and SLC3A2) or SLC36A1 or SLC43A1 or SLC43A2 | 12930836, 16288981, 911815, 10049700, 10574970, 11389679, 11557028, 11564694, 12824232, 14574404
transport of methionine (cytosol to extracellular) and serine (extracellular to cytosol) | methionine [cytosol] + serine [extracellular] <=> methionine [extracellular] + serine [cytosol] | several | - | SLC7A5 and SLC3A2 | 14770309, 14770310
transport of methionine (cytosol to extracellular) and tryptophan (extracellular to cytosol) | methionine [cytosol] + tryptophan [extracellular] <=> methionine [extracellular] + tryptophan [cytosol] | several | - | SLC7A5 and SLC3A2 | 14770309, 14770310
transport of methionine (cytosol to extracellular) and phenylalanine (extracellular to cytosol) | methionine [cytosol] + phenylalanine [extracellular] <=> methionine [extracellular] + phenylalanine [cytosol] | several | - | SLC7A5 and SLC3A2 | 14770309, 14770310
transport of methionine (cytosol to extracellular) and tyrosine (extracellular to cytosol) | methionine [cytosol] + tyrosine [extracellular] <=> methionine [extracellular] + tyrosine [cytosol] | several | - | SLC7A5 and SLC3A2 | 14770309, 14770310
transport of methionine (cytosol to extracellular) and proline (extracellular to cytosol) | methionine [cytosol] + proline [extracellular] <=> methionine [extracellular] + proline [cytosol] | several | - | SLC7A5 and SLC3A2 | 14770309, 14770310
transport of methionine (cytosol to extracellular) and valine (extracellular to cytosol) | methionine [cytosol] + valine [extracellular] <=> methionine [extracellular] + valine [cytosol] | several | - | SLC7A5 and SLC3A2 | 14770309, 14770310
transport of methionine (cytosol to extracellular) and threonine (extracellular to cytosol) | methionine [cytosol] + threonine [extracellular] <=> methionine [extracellular] + threonine [cytosol] | several | - | SLC7A5 and SLC3A2 | 14770309, 14770310
transport of isoleucine (cytosol to extracellular) and methionine (extracellular to cytosol) | isoleucine [cytosol] + methionine [extracellular] <=> isoleucine [extracellular] + methionine [cytosol] | several | - | SLC7A5 and SLC3A2 | 14770309, 14770310
transport of isoleucine (cytosol to extracellular) | isoleucine [cytosol] <=> isoleucine [extracellular] | several | - | (SLC7A8 and SLC3A2) or (SLC7A5 and SLC3A2) or SLC36A1 or SLC43A1 or (SLC7A7 and SLC3A2) or SLC43A2 | 12930836, 16288981, 911815, 10049700, 10574970, 11389679, 11557028, 11564694, 12824232, 14574404
transport of isoleucine (extracellular to cytosol) | isoleucine [extracellular] + Na+ [extracellular] => isoleucine [cytosol] + Na+ [cytosol] | several | - | SLC6A15 or SLC6A19 | 12930836, 17322374
transport of isoleucine (cytosol to extracellular) and serine (extracellular to cytosol) | isoleucine [cytosol] + serine [extracellular] <=> isoleucine [extracellular] + serine [cytosol] | several | - | SLC7A5 and SLC3A2 | 14770309, 14770310
transport of isoleucine (cytosol to extracellular) and tryptophan (extracellular to cytosol) | isoleucine [cytosol] + tryptophan [extracellular] <=> isoleucine [extracellular] + tryptophan [cytosol] | several | - | SLC7A5 and SLC3A2 | 14770309, 14770310
transport of isoleucine (cytosol to extracellular) and phenylalanine (extracellular to cytosol) | isoleucine [cytosol] + phenylalanine [extracellular] <=> isoleucine [extracellular] + phenylalanine [cytosol] | several | - | SLC7A5 and SLC3A2 | 14770309, 14770310
transport of isoleucine (cytosol to extracellular) and tyrosine (extracellular to cytosol) | isoleucine [cytosol] + tyrosine [extracellular] <=> isoleucine [extracellular] + tyrosine [cytosol] | several | - | SLC7A5 and SLC3A2 | 14770309, 14770310
transport of isoleucine (cytosol to extracellular) and leucine (extracellular to cytosol) | isoleucine [cytosol] + leucine [extracellular] <=> isoleucine [extracellular] + leucine [cytosol] | several | - | SLC7A5 and SLC3A2 | 14770309, 14770310
transport of isoleucine (cytosol to extracellular) and proline (extracellular to cytosol) | isoleucine [cytosol] + proline [extracellular] <=> isoleucine [extracellular] + proline [cytosol] | several | - | SLC7A5 and SLC3A2 | 14770309, 14770310
transport of isoleucine (cytosol to extracellular) and valine (extracellular to cytosol) | isoleucine [cytosol] + valine [extracellular] <=> isoleucine [extracellular] + valine [cytosol] | several | - | SLC7A5 and SLC3A2 | 14770309, 14770310
transport of isoleucine (cytosol to extracellular) and threonine (extracellular to cytosol) | isoleucine [cytosol] + threonine [extracellular] <=> isoleucine [extracellular] + threonine [cytosol] | several | - | SLC7A5 and SLC3A2 | 14770309, 14770310
transport of isoleucine (extracellular to cytosol) and serine (cytosol to extracellular) | isoleucine [extracellular] + Na+ [extracellular] + serine [cytosol] => isoleucine [cytosol] + Na+ [cytosol] + serine [extracellular] | several | - | - | 14770309, 14770310
transport of isoleucine (cytosol to extracellular) and serine (extracellular to cytosol) | isoleucine [cytosol] + Na+ [extracellular] + serine [extracellular] => isoleucine [extracellular] + Na+ [cytosol] + serine [cytosol] | several | - | - | 14770309, 14770310
transport of isoleucine (extracellular to cytosol) and tryptophan (cytosol to extracellular) | isoleucine [extracellular] + Na+ [extracellular] + tryptophan [cytosol] => isoleucine [cytosol] + Na+ [cytosol] + tryptophan [extracellular] | several | - | - | 14770309, 14770310
transport of isoleucine (cytosol to extracellular) and methionine (extracellular to cytosol) | isoleucine [cytosol] + methionine [extracellular] + Na+ [extracellular] => isoleucine [extracellular] + methionine [cytosol] + Na+ [cytosol] | several | - | - | 14770309, 14770310
transport of isoleucine (extracellular to cytosol) and tyrosine (cytosol to extracellular) | isoleucine [extracellular] + Na+ [extracellular] + tyrosine [cytosol] => isoleucine [cytosol] + Na+ [cytosol] + tyrosine [extracellular] | several | - | - | 14770309, 14770310
transport of isoleucine (cytosol to extracellular) and tryptophan (extracellular to cytosol) | isoleucine [cytosol] + Na+ [extracellular] + tryptophan [extracellular] => isoleucine [extracellular] + Na+ [cytosol] + tryptophan [cytosol] | several | - | - | 14770309, 14770310
transport of isoleucine (extracellular to cytosol) and proline (cytosol to extracellular) | isoleucine [extracellular] + Na+ [extracellular] + proline [cytosol] => isoleucine [cytosol] + Na+ [cytosol] + proline [extracellular] | several | - | - | 14770309, 14770310
transport of isoleucine (cytosol to extracellular) and phenylalanine (extracellular to cytosol) | isoleucine [cytosol] + Na+ [extracellular] + phenylalanine [extracellular] => isoleucine [extracellular] + Na+ [cytosol] + phenylalanine [cytosol] | several | - | - | 14770309, 14770310
transport of isoleucine (extracellular to cytosol) and valine (cytosol to extracellular) | isoleucine [extracellular] + Na+ [extracellular] + valine [cytosol] => isoleucine [cytosol] + Na+ [cytosol] + valine [extracellular] | several | - | - | 14770309, 14770310
transport of isoleucine (cytosol to extracellular) and tyrosine (extracellular to cytosol) | isoleucine [cytosol] + Na+ [extracellular] + tyrosine [extracellular] => isoleucine [extracellular] + Na+ [cytosol] + tyrosine [cytosol] | several | - | - | 14770309, 14770310
transport of isoleucine (extracellular to cytosol) and threonine (cytosol to extracellular) | isoleucine [extracellular] + Na+ [extracellular] + threonine [cytosol] => isoleucine [cytosol] + Na+ [cytosol] + threonine [extracellular] | several | - | - | 14770309, 14770310
transport of isoleucine (cytosol to extracellular) and leucine (extracellular to cytosol) | isoleucine [cytosol] + leucine [extracellular] + Na+ [extracellular] => isoleucine [extracellular] + leucine [cytosol] + Na+ [cytosol] | several | - | - | 14770309, 14770310
transport of homoserine (cytosol to extracellular) and isoleucine (extracellular to cytosol) | homoserine [cytosol] + isoleucine [extracellular] + Na+ [extracellular] => homoserine [extracellular] + isoleucine [cytosol] + Na+ [cytosol] | several | - | - | 14770309, 14770310
transport of isoleucine (cytosol to extracellular) and proline (extracellular to cytosol) | isoleucine [cytosol] + Na+ [extracellular] + proline [extracellular] => isoleucine [extracellular] + Na+ [cytosol] + proline [cytosol] | several | - | - | 14770309, 14770310
transport of isoleucine (extracellular to cytosol) and lysine (cytosol to extracellular) | isoleucine [extracellular] + lysine [cytosol] + Na+ [extracellular] => isoleucine [cytosol] + lysine [extracellular] + Na+ [cytosol] | several | - | (SLC7A6 and SLC3A2) or (SLC7A7 and SLC3A2) | 14770309, 14770310
transport of isoleucine (cytosol to extracellular) and valine (extracellular to cytosol) | isoleucine [cytosol] + Na+ [extracellular] + valine [extracellular] => isoleucine [extracellular] + Na+ [cytosol] + valine [cytosol] | several | - | - | 14770309, 14770310
transport of isoleucine (extracellular to cytosol) and ornithine (cytosol to extracellular) | isoleucine [extracellular] + Na+ [extracellular] + ornithine [cytosol] => isoleucine [cytosol] + Na+ [cytosol] + ornithine [extracellular] | several | - | (SLC7A6 and SLC3A2) or (SLC7A7 and SLC3A2) | 14770309, 14770310
transport of isoleucine (cytosol to extracellular) and threonine (extracellular to cytosol) | isoleucine [cytosol] + Na+ [extracellular] + threonine [extracellular] => isoleucine [extracellular] + Na+ [cytosol] + threonine [cytosol] | several | - | - | 14770309, 14770310
transport of chloride and isoleucine (extracellular to cytosol) | chloride [extracellular] + isoleucine [extracellular] + 2 Na+ [extracellular] => chloride [cytosol] + isoleucine [cytosol] + 2 Na+ [cytosol] | several | - | SLC6A14 | -
transport of isoleucine (cytosol to extracellular) and lysine (extracellular to cytosol) | isoleucine [cytosol] + lysine [extracellular] => isoleucine [extracellular] + lysine [cytosol] | several | - | SLC7A9 and SLC3A1 | 14770309, 14770310
Iso-Leucine Transport by B0At3 | chloride [extracellular] + isoleucine [extracellular] + Na+ [extracellular] => chloride [cytosol] + isoleucine [cytosol] + Na+ [cytosol] | several | - | CLTRN and SLC6A18 | -
transport of isoleucine (cytosol to extracellular) and ornithine (extracellular to cytosol) | isoleucine [cytosol] + ornithine [extracellular] => isoleucine [extracellular] + ornithine [cytosol] | several | - | SLC7A9 and SLC3A1 | 14770309, 14770310
transport of methionine (extracellular to cytosol) and ornithine (cytosol to extracellular) | methionine [extracellular] + Na+ [extracellular] + ornithine [cytosol] => methionine [cytosol] + Na+ [cytosol] + ornithine [extracellular] | several | - | (SLC7A6 and SLC3A2) or (SLC7A7 and SLC3A2) | 14770309, 14770310
transport of methionine (cytosol to extracellular) and serine (extracellular to cytosol) | methionine [cytosol] + Na+ [extracellular] + serine [extracellular] => methionine [extracellular] + Na+ [cytosol] + serine [cytosol] | several | - | - | 14770309, 14770310
transport of methionine (extracellular to cytosol) and serine (cytosol to extracellular) | methionine [extracellular] + Na+ [extracellular] + serine [cytosol] => methionine [cytosol] + Na+ [cytosol] + serine [extracellular] | several | - | - | 14770309, 14770310
transport of methionine (cytosol to extracellular) and tryptophan (extracellular to cytosol) | methionine [cytosol] + Na+ [extracellular] + tryptophan [extracellular] => methionine [extracellular] + Na+ [cytosol] + tryptophan [cytosol] | several | - | - | 14770309, 14770310
transport of methionine (extracellular to cytosol) and tryptophan (cytosol to extracellular) | methionine [extracellular] + Na+ [extracellular] + tryptophan [cytosol] => methionine [cytosol] + Na+ [cytosol] + tryptophan [extracellular] | several | - | - | 14770309, 14770310
transport of methionine (cytosol to extracellular) and phenylalanine (extracellular to cytosol) | methionine [cytosol] + Na+ [extracellular] + phenylalanine [extracellular] => methionine [extracellular] + Na+ [cytosol] + phenylalanine [cytosol] | several | - | - | 14770309, 14770310

Subsystem: Transport reactions